BRISC complex
Organism: Homo sapiens
Source: HGNC, mainclass

Members (4):
ABRAXAS2, BABAM1, BABAM2, BRCC3